Equation: n a quinone + n hydrogen sulfide + n H(+) = polysulfur(n-2) + n a quinol
Participants:
- n x a quinone [1,4-benzoquinones]: CHEBI:132124; formula C6O2R4, charge 0; SMILES [1*]C1=C([2*])C(=O)C([3*])=C([4*])C1=O
- n x hydrogen sulfide [hydrosulfide]: CHEBI:29919; formula HS, charge -1; SMILES [SH-]
- n x H(+) [hydron]: CHEBI:15378; formula H, charge 1; SMILES [H+]
- polysulfur(n-2): POLYMER:19475; formula S2(S)n-2, charge (0)(0)n-2; polymer of CHEBI:17909
- n x a quinol [hydroquinones]: CHEBI:24646; formula C6H2O2R4, charge 0; SMILES [1*]c1c([2*])c(O)c([3*])c([4*])c1O
Status: approved, chemically balanced.

Enzymes curated in Swiss-Prot (3 proteins, 3 organisms):
- Acidianus ambivalens (Desulfurolobus ambivalens): sqr (Q7ZAG8; experimental; PMID:19438211)
- Acidithiobacillus ferrooxidans (strain ATCC 23270 / DSM 14882 / CIP 104768 / NCIMB 8455) (Ferrobacillus ferrooxidans (strain ATCC 23270)): AFE_1792 (B7JBP8; experimental; PMID:20303979, PMID:22542586)
- Aquifex aeolicus (strain VF5): sqr (O67931; curator inference; PMID:10816041, PMID:19487671)

Literature: PMID:9639604, PMID:8119908

Enzyme classification: EC 1.8.5.4, bacterial sulfide:quinone reductase
Gene Ontology function: GO:0070224 sulfide:quinone oxidoreductase activity
Cross-references: MetaCyc R17-RXN; KEGG R10152
Rhea entry RHEA:30239.
